TSL1 (SGD:S000004566)
GO-CAM causal activity model. Organism: Saccharomyces cerevisiae S288C.

Annotated activities:
- TSL1 has enzyme regulator activity [PMID 8404905]
- TSL1 acts in trehalose biosynthetic process [PMID 9837904]
Other statements:
- TSL1 (contributes to alpha,alpha-trehalose-phosphate synthase (UDP-forming) activity) [PMID 9837904]
- TSL1 (contributes to trehalose-phosphatase activity) [PMID 9837904]
- TSL1 (located in cytoplasm) [PMID 22842922]
- TSL1 (part of alpha,alpha-trehalose-phosphate synthase complex (UDP-forming)) [PMID 9837904]
- alpha,alpha-trehalose-phosphate synthase complex (UDP-forming)